# Rucaparib (USAN/INN)
KEGG drug D10079

[Properties]
* Formula: C19H18FN3O
* Exact mass: 323.1434
* Mol weight: 323.36

[Efficacy]
* Antineoplastic, PARP inhibitor

[Targets]
* PARP1
* PARP2
* PARP3

[Pathways of the targets]
* Base excision repair (hsa03410)
* Apoptosis (hsa04210)
* Necroptosis (hsa04217)

[Class]
* Antineoplastic
* DG02942  PARP inhibitor

[Classification]
* Anatomical Therapeutic Chemical (ATC) classification > L ANTINEOPLASTIC AND IMMUNOMODULATING AGENTS > L01 ANTINEOPLASTIC AGENTS > L01X OTHER ANTINEOPLASTIC AGENTS > L01XK Poly (ADP-ribose) polymerase (PARP) inhibitors > L01XK03 Rucaparib
* Drug groups > Antineoplastic > DG02942  PARP inhibitor > DG01864  Rucaparib
* Target-based classification of drugs > Enzymes > Transferases (EC2) > Pentosyltransferases > PARP1
* Target-based classification of drugs > Enzymes > Transferases (EC2) > Pentosyltransferases > PARP2
* Target-based classification of drugs > Enzymes > Transferases (EC2) > Pentosyltransferases > PARP3

[Comment]
* ATC code: L01XK03
* Chemical structure group: DG01864
* Product (DG01864): D10982<US>

[Cross-references]
* CAS: 283173-50-2
* PubChem: 135626799
* ChEBI: 134689
* PDB-CCD: RPB[PDBj]
* LigandBox: D10079
